MNXR145994: reaction in the MetaNetX namespace

Reaction: Phenol palmitic acid ACP (MNXM5890) + CoA (MNXM727276) = acyl carrier protein + Phenol palmitic coenzyme A (MNXM92553)
Not balanced or not checked.
Compounds:
- Phenol palmitic acid ACP (MNXM5890; biggM:phdcaACP)
- CoA (MNXM727276; chebi:57287), C21H32N7O16P3S, charge -4, SMILES CC(C)(COP(=O)([O-])OP(=O)([O-])OC[C@H]1O[C@@H](N2C=NC3=C2N=CN=C3N)[C@H](O)[C@@H]1OP(=O)([O-])[O-])[C@@H](O)C(=O)NCCC(=O)NCCS
- acyl carrier protein (named as in the source reaction)
- Phenol palmitic coenzyme A (MNXM92553; biggM:phdcacoa)

The same reaction in each source database:
- BiGG PHDCATA: Coenzyme A + Phenol palmitic acid ACP = Acyl carrier protein + Phenol palmitic coenzyme A
